# FERM, RhoGEF and pleckstrin domain-containing protein 1
KEGG ortholog K17477
Symbol: FARP1

[Functional classification]
* KEGG Orthology (KO) > Brite Hierarchies > Protein families: metabolism > Protein phosphatases and associated proteins
* Protein phosphatases and associated proteins > Protein serine/threonine phosphatases > Phosphoprotein phosphatases (PPPs) > Protein phosphatase-1 > PP1-interacting proteins (PIPs)

[Genes in model organisms]
* Homo sapiens (human): FARP1
* Mus musculus (house mouse): Farp1
* Rattus norvegicus (rat): Farp1
* Danio rerio (zebrafish): farp1, 101883674

[References]
* Zhuang B et al. FARP1 promotes the dendritic growth of spinal motor neuron subtypes through transmembrane Semaphorin6A and PlexinA4 signaling. Neuron 61:359-72 (2009) doi:10.1016/j.neuron.2008.12.022
* Koyano Y et al. Molecular cloning and characterization of CDEP, a novel human protein containing the ezrin-like domain of the band 4.1 superfamily and the Dbl homology domain of Rho guanine nucleotide exchange factors. Biochem Biophys Res Commun 241:369-75 (1997) PMID:9425278
* Cheadle L and Biederer T. The novel synaptogenic protein Farp1 links postsynaptic cytoskeletal dynamics and transsynaptic organization. J Cell Biol 199:985-1001 (2012) doi:10.1083/jcb.201205041
